Regulated entity: CCR5
Type: protein
Organism: Homo sapiens
Identifier: P51681
Protein name: C-C chemokine receptor type 5

Curated causal relations that act on it:
CCL3 (C-C motif chemokine 3) up-regulates the activity of CCR5 by binding.
  Evidence (PMID 15075201; Mus musculus): The purpose of this study was to determine whether certain chemokines, which are highly expressed in injured skeletal muscle, are involved in the repair and functional recovery of the muscle after traumatic injury. In wild-type control mice, mRNA transcripts of macrophage inflammatory protein (MIP)-1α, MIP-1β, and monocyte chemoattractant protein (MCP)-1 as well as their major receptors, CCR5 and CCR2, increased after freeze injury and gradu- ally returned to control (uninjured) levels by 14 days.
  Evidence (PMID 20219869; Mus musculus): The investigators showed that myoblasts constitutively express receptors for CCL2 (CCR2), CCL3 (CCR1 and CCR5), and CCL4 (CCR5), and that stimulation with either CCL2 or CCL4 was sufficient to promote myoblast proliferation.

CCL4 (C-C motif chemokine 4) up-regulates the activity of CCR5 by binding.
  Evidence (PMID 20219869; Mus musculus): The investigators showed that myoblasts constitutively express receptors for CCL2 (CCR2), CCL3 (CCR1 and CCR5), and CCL4 (CCR5), and that stimulation with either CCL2 or CCL4 was sufficient to promote myoblast proliferation.

CCL5 (C-C motif chemokine 5) up-regulates the activity of CCR5 by binding.
  Evidence (PMID 38339310; Homo sapiens, pancreatic cancer cell): CCL5, also known RANTES (regulated on activation, normal T cell expressed and secreted), is a potent chemoattractant for a variety of leukocytes, including T cells, mono- cytes, NK cells, and basophils, signaling via the CCR1, CCR3, and CCR5 cell surface receptors [59]. Among these receptors, CCL5 has the highest affinity for CCR5.

Vicriviroc Malate (chemical) down-regulates CCR5 by chemical inhibition.
  Evidence (Other; Homo sapiens; Selleck)

maraviroc (chemical) down-regulates CCR5 by chemical inhibition.
  Evidence (Other; Homo sapiens; Selleck)

GRK3 (G protein-coupled receptor kinase 3) down-regulates the activity of CCR5 by phosphorylation at Ser342 (ASSVYTRsTGEQEIS), Ser337 (EAPERASsVYTRSTG), Ser349 (STGEQEIsVGL), Ser336 (QEAPERAsSVYTRST).
  Evidence (PMID 10085131; Chlorocebus aethiops, COS-7 cell): Phosphoamino acid analysis revealed that RANTES-induced CCR5 phosphorylation selectively occurs on serine residues. Our findings with receptor mutants indicate that serine residues at positions 336, 337, 342, and 349 represent GRK phosphorylation sites on CCR5.
  Evidence (PMID 10085131; Chlorocebus aethiops, COS-7 cell): Serine residues at positions 336, 337, 342, and 349 represent GRK phosphorylation sites on CCR5. CCR5 phosphorylation and desensitization through a GRK-mediated mechanism